PPIA: pathway-derived functional interactions
Reactome functional interaction network. Organism: Homo sapiens.

PPIA inhibits (-) [inhibition] CALM3, NFATC1, NFATC2, NFATC3, PPP3CA, PPP3CB, PPP3R1.
PPIA is acted on by [activation] CHMP2A, CHMP2B, CHMP3, CHMP4A, CHMP4B, CHMP4C, CHMP5, CHMP6, CHMP7, FEN1, LIG1, MVB12A, MVB12B, NEDD4L, PDCD6IP, TSG101, UBAP1, VPS28, VPS37A, VPS37B, VPS37C, VPS37D, VPS4A, VPS4B, VTA1.
PPIA is acted on by [catalysis, same complex, shared input] APOBEC3G.
PPIA is acted on by [expression control] FOS, MYC.
PPIA is functionally linked, without direction, to [same complex, shared input] BANF1, BSG, CCR5, CD4, CXCR4, HMGA1, PSIP1, RPS27A, UBA52, UBB, UBC.
PPIA is functionally linked, without direction, to [same reaction] FKBP1A.